Organism: Homo sapiens

Regulation collected from pathway and interaction resources:
- HNF4A (Hepatocyte nuclear factor 4-alpha) induces transcription of [this gene product] [TransmiR; PMID 23775631]
- TP53 (Cellular tumor antigen p53) induces transcription of [this gene product] [TransmiR; PMID 26320179]

Target: hsa-miR-655-3p
Identifier: MIMAT0003331